Fipexide (INN)
KEGG drug D07345

[Properties]
- Formula: C20H21ClN2O4
- Exact mass: 388.1190
- Mol weight: 388.84

[Efficacy]
- Nootropic

[Classification]
- Anatomical Therapeutic Chemical (ATC) classification > N NERVOUS SYSTEM > N06 PSYCHOANALEPTICS > N06B PSYCHOSTIMULANTS, AGENTS USED FOR ADHD AND NOOTROPICS > N06BX Other psychostimulants and nootropics > N06BX05 Fipexide

[Comment]
- ATC code: N06BX05

[Cross-references]
- CAS: 34161-24-5
- PubChem: 51091682
- LigandBox: D07345
- NIKKAJI: J20.329G
